Receptor: Kdm4a
Organism: Mus musculus
Protein name: Lysine-specific demethylase 4A

Ligands in cell-cell communication lists:
1. Rb1 (Retinoblastoma-associated protein): listed by Ding 2016